Glycosaminoglycan synthesis in fibroblasts
Organism: Homo sapiens. WikiPathways WP5395.
Classified as: glycosaminoglycan metabolic pathway; fibroblast; classic metabolic pathway

Glycosaminoglycans (GAGs) are key components of the extracellular matrix secreted by fibroblasts. This pathway shows the metabolic reactions necessary to synthesize three types of GAGs, namely chondroitin sulfate, dermatan sulfate and heparan sulfate. The synthesis takes place in the Golgi apparatus and begins with UDP-α-D-xylose. After this molecule is converted to 3-β-D-glucosyluronate-3-β-D-galactosyl-4-β-D-galactosyl-O-β-D-xylosyl-[protein] via three metabolic reactions, the pathway separates into two branches. One of them leads to the synthesis of chondroitin sulfate and dermatan (di)sulfate, while the other ends with heparan mono-, bi- or trisulfate. Some of the reactions are catalyzed by unknown enzymes that should be researched in the future.
This pathway was created based on the information from the pathways found in MetaCyc and HumanCyc databases (see Bibliography). As some of the metabolites do not have identifiers in databases supported by PathVisio (such as ChEBI or KEGG), their MetaNetX IDs were added in the comments.

How the pathway is wired:
- UDP-α-D-xylose is converted to 3-O-(β-D-xylosyl)-L-seryl-[protein] (catalysed by (XYLT2, XYLT1))
- 3-O-(β-D-xylosyl)-L-seryl-[protein] + UDP-α-D-galactose is converted to 4-β-D-galactosyl-O-β-D-xylosyl-[protein] (catalysed by B4GALT7)
- 4-β-D-galactosyl-O-β-D-xylosyl-[protein] + UDP-α-D-galactose is converted to 3-β-D-galactosyl-4-β-D-galactosyl -O-β-D-xylosyl-[protein] (catalysed by B3GALT6)
- 3-β-D-galactosyl-4-β-D-galactosyl -O-β-D-xylosyl-[protein] + UDP-α-D-glucuronate is converted to 3-β-D-glucosyluronate-3-β-D-galactosyl -4-β-D-galactosyl-O-β-D-xylosyl-[protein] (catalysed by (B3GAT2, B3GAT1, B3GAT3))
- 3-β-D-glucosyluronate-3-β-D-galactosyl -4-β-D-galactosyl-O-β-D-xylosyl-[protein] + UDP-N-acetyl-α-D-galactosamine is converted to GalNAc-GlcA-Gal-Gal-Xyl-Proteins (catalysed by (CSGALNACT1, CSGALNACT2))
- 3-β-D-glucosyluronate-3-β-D-galactosyl -4-β-D-galactosyl-O-β-D-xylosyl-[protein] is converted to 3-β-D-glucosyluronate-3-β-D-galactosyl -4-β-D-galactosyl-O-β-D-xylosyl-[protein] (catalysed by (EXTL2, EXTL3))
- GalNAc-GlcA-Gal-Gal-Xyl-Proteins is converted to GlcA-GalNAc-GlcA-Gal-Gal-Xyl-Proteins (catalysed by (CHSY3, CHPF, CHSY1, CHPF2))
- GlcA-GalNAc-GlcA-Gal-Gal-Xyl-Proteins is converted to GalNAc-GlcA-GalNAc- GlcA-Gal-Gal-Xyl-Pr (catalysed by (CSGALNACT1, CSGALNACT2, CHSY3, CHPF, CHSY1))
- GalNAc-GlcA-GalNAc- GlcA-Gal-Gal-Xyl-Pr is converted to Chondroitin-[core protein] (dashed line)
- Chondroitin-[core protein] is converted to chondroitin 6'-sulfate (catalysed by (CHST3, CHST7, CHST1))
- Chondroitin-[core protein] is converted to chondroitin 4'-sulfate (catalysed by (CHST13, CHST12, CHST11))
- Chondroitin-[core protein] is converted to Dermatan-[core protein] (catalysed by DSE)
- Dermatan-[core protein] is converted to Dermatan-NAcGal-4-sulfates (catalysed by CHST14)
- Dermatan-[core protein] is converted to Dermatan-sulfate-L-IdoA2S (catalysed by UST)
- Dermatan-NAcGal-4-sulfates is converted to Dermatan-Sulfate
- Dermatan-Sulfate is converted to Dermatan-NAcGal-46-disulfates (catalysed by CHST15)
- Dermatan-sulfate-L-IdoA2S is converted to Dermatan-Sulfate
- 3-β-D-glucosyluronate-3-β-D-galactosyl -4-β-D-galactosyl-O-β-D-xylosyl-[protein] is converted to GlcA-GlcNAc-GlcA-Gal-Gal-Xyl-Protein (catalysed by (EXT2, EXT1))
- GlcA-GlcNAc-GlcA-Gal-Gal-Xyl-Protein is converted to GlcNAc-GlcA-GlcNAc-GlcA -Gal-Gal-Xyl-Core (catalysed by (EXTL1, EXT2, EXT1))
- GlcNAc-GlcA-GlcNAc-GlcA -Gal-Gal-Xyl-Core is converted to Heparosan-[core protein] (dashed line)
- Heparosan-[core protein] is converted to [Heparosan]-containing α-L-iduronate (catalysed by GLCE)
- [Heparosan]-containing α-L-iduronate is converted to Heparan-sulfate-L-IdoA-2S (catalysed by HS2ST1)
- [Heparosan]-containing α-L-iduronate is converted to Deacetylated heparosan-[core protein] (catalysed by (NDST4, NDST3, NDST1, NDST2))
- Heparan-sulfate-L-IdoA-2S is converted to heparin-glucosamine-3-O-sulfate (catalysed by (HS3ST3A1, HS3ST3B1))
- Deacetylated heparosan-[core protein] is converted to [Heparan sulfate] containing GlcNS (catalysed by (NDST4, NDST3, NDST1, NDST2))
- [Heparan sulfate] containing GlcNS is converted to Heparan-sulfate-3-N-disulfate (catalysed by (HS3ST2, HS3ST1))
- [Heparan sulfate] containing GlcNS is converted to Heparan-GlcN-6-N-bisulfate (catalysed by (HS6ST2, HS6ST3, HS6ST1))
- Heparan-GlcN-6-N-bisulfate is converted to Heparan-Glc-N-3-6-trisulfate (catalysed by HS3ST1)

Members (41): CHST14, B3GAT2, HS2ST1, CHSY3, UST, HS6ST2, CHST3, NDST4, NDST3, CHPF, CHST7, CSGALNACT1, DSE, B3GAT1, B4GALT7, HS3ST3A1, XYLT2, HS3ST1, GLCE, CHST13, EXT2, XYLT1, HS3ST2, NDST1, HS3ST3B1, HS6ST3, EXTL2, HS6ST1, CSGALNACT2, B3GALT6, CHST12, CHSY1, EXTL1, NDST2, EXTL3, CHPF2, CHST1, CHST11, B3GAT3, EXT1, CHST15

Compounds: [Heparosan]-containing α-L-iduronate (ChEBI 17174), GlcA-GlcNAc-GlcA-Gal-Gal-Xyl-Protein, GalNAc-GlcA-Gal-Gal-Xyl-Proteins, Heparan-sulfate-L-IdoA-2S, 3-β-D-glucosyluronate-3-β-D-galactosyl -4-β-D-galactosyl-O-β-D-xylosyl-[protein] (KEGG Compound C04903), Dermatan-NAcGal-4-sulfates, 3-β-D-galactosyl-4-β-D-galactosyl -O-β-D-xylosyl-[protein] (KEGG Compound C04825), 3-O-(β-D-xylosyl)-L-seryl-[protein] (KEGG Compound C02399), GlcA-GalNAc-GlcA-Gal-Gal-Xyl-Proteins, GlcNAc-GlcA-GlcNAc-GlcA -Gal-Gal-Xyl-Core, Heparan-sulfate-3-N-disulfate, Dermatan-[core protein] (ChEBI 4439), UDP-N-acetyl-α-D-galactosamine (ChEBI 67138), Heparosan-[core protein] (ChEBI 24500), Deacetylated heparosan-[core protein] (KEGG Compound C02834), heparin-glucosamine-3-O-sulfate (KEGG Compound C04072), 3-β-D-glucosyluronate-3-β-D-galactosyl -4-β-D-galactosyl-O-β-D-xylosyl-[protein] (ChEBI 80007), chondroitin 4'-sulfate (ChEBI 18250), [Heparan sulfate] containing GlcNS (ChEBI 13555), 4-β-D-galactosyl-O-β-D-xylosyl-[protein] (PubChem-compound 25245405), chondroitin 6'-sulfate (ChEBI 18296), GalNAc-GlcA-GalNAc- GlcA-Gal-Gal-Xyl-Pr, Chondroitin-[core protein] (ChEBI 16137), UDP-α-D-xylose (ChEBI 57632), UDP-α-D-galactose (ChEBI 66914), UDP-α-D-glucuronate (ChEBI 58052), Heparan-GlcN-6-N-bisulfate, Heparan-Glc-N-3-6-trisulfate, Dermatan-Sulfate (ChEBI 18376), Dermatan-sulfate-L-IdoA2S, Dermatan-NAcGal-46-disulfates

Notes on components:
- GlcA-GlcNAc-GlcA-Gal-Gal-Xyl-Protein: MetaNetX: MNXM148103
- GalNAc-GlcA-Gal-Gal-Xyl-Proteins: MetaNetX: MXNM18007
- Heparan-sulfate-L-IdoA-2S: MetaNetX: MNXM96199
- Dermatan-NAcGal-4-sulfates: MetaNetX: MXNM96191
- GlcA-GalNAc-GlcA-Gal-Gal-Xyl-Proteins: MetaNetX: MXNM148183
- GlcNAc-GlcA-GlcNAc-GlcA -Gal-Gal-Xyl-Core: MetaNetX: MNXM148048
- Heparan-sulfate-3-N-disulfate: MetaNetX: MNXM8703
- GalNAc-GlcA-GalNAc- GlcA-Gal-Gal-Xyl-Pr: MetaNetX: MXNM148368
- Heparan-GlcN-6-N-bisulfate: MetaNetX: MNXM11794
- Heparan-Glc-N-3-6-trisulfate: MetaNetX: MNXM18334
- Dermatan-sulfate-L-IdoA2S: MetaNetX: MNXM7277
- Dermatan-NAcGal-46-disulfates: MetaNetX: MXNM96257
References:
- Karp PD et al. (2019) The BioCyc collection of microbial genomes and metabolic pathways. Brief Bioinform. PMID 29447345
- Basu A et al. (2022) Spatiotemporal diversity and regulation of glycosaminoglycans in cell homeostasis and human disease. Am J Physiol Cell Physiol. PMID 35294848
- Caspi R et al. (2020) The MetaCyc database of metabolic pathways and enzymes - a 2019 update. Nucleic Acids Res. PMID 31586394
- Caspi R (2010) Pathway: heparan sulfate biosynthesis https://metacyc.org/META/NEW-IMAGE?type=PATHWAY&object=PWY-6558&detail-level=2.
- Casale J et al. (2023) Biochemistry, Glycosaminoglycans https://www.ncbi.nlm.nih.gov/books/NBK544295/#:~:text=The%20process%20of%20GAG%20biosynthesis,and%20UDP%2DN%2Dacetylgalactosamine..
- Caspi R (2010) Pathway: chondroitin biosynthesis https://biocyc.org/HUMAN/NEW-IMAGE?type=PATHWAY&object=PWY-6566.
- Caspi R (2010) Pathway: glycosaminoglycan-protein linkage region biosynthesis https://metacyc.org/META/NEW-IMAGE?type=PATHWAY&object=PWY-6557.
- Huang YF et al. (2021) Novel Insight Into Glycosaminoglycan Biosynthesis Based on Gene Expression Profiles. Front Cell Dev Biol. PMID 34552927
- Caspi R (2010) Pathway: chondroitin sulfate biosynthesis https://metacyc.org/META/NEW-IMAGE?type=PATHWAY&object=PWY-6567&detail-level=2.
- Caspi R (2010) Pathway: dermatan sulfate biosynthesis .
- Caspi R (2010) Pathway: superpathway of heparan sulfate biosynthesis https://metacyc.org/META/NEW-IMAGE?type=PATHWAY&object=PWY-6564&detail-level=2.